Organism: Homo sapiens

Regulation collected from pathway and interaction resources:
- AR (Androgen receptor) regulates transcription of [this gene product] [HTRIdb; PMID 20610535]
- STAT1 (Signal transducer and activator of transcription 1-alpha/beta) induces transcription of [this gene product] [DoRothEA-A, ENCODE-proximal, ORegAnno, PAZAR, DoRothEA confidence A; PMID 22951020]
- ZNF263 (Zinc finger protein 263) regulates transcription of [this gene product] [ENCODE-proximal, PAZAR, ReMap, DoRothEA confidence B; PMID 19887448]

Intercellular roles and location: intracellular, transmembrane

Target: SBNO2
Identifier: Q9Y2G9
Protein name: Protein strawberry notch homolog 2